SynGO synapse annotation of Rgs7
GO-CAM causal activity model. Organism: Mus musculus.
Rationale: Fig.5: "Subcellular localization of RGS7, Gβ5 and R7BP in PCs" - "Immunoreactivity for RGS7 and Gβ5 showed virtually the same subcellular localization in PCs (Figures 5A,B,D,E). Immunoparticles for both proteins were primarily detected postsynaptically in dendritic shafts and dendritic spines of PCs (83.5% of RGS7; n = 4.417; and 82.8% of Gβ5; n = 2.253), with low labeling detected in presynaptic terminals and axons (16.5% of RGS7; n = 871; and 17.2% of Gβ5; n = 469; Figures 5A,B,D,E). Postsynaptically, labeling for RGS7 and Gβ5 was found primarily along the plasma membrane (28.9% of RGS7; n = 1.536; and 27.3% of Gβ5; n = 747) but also associated with the endoplasmic reticulum (ER) cisterna of dendritic shafts and spine apparatus (54.6% of RGS7; n = 2.899; and 55.5% of Gβ5; n = 1.516; Figures 5A,B,D,E). RGS7 and Gβ5 were observed primarily at extrasynaptic and perisynaptic positions in dendritic spines establishing synaptic contact with parallel fiber AT (Figures 5A,B,D,E).". Experimental description: - "Six adults (P60) C57BL/6 mice obtained from the Animal House Facility, School of Medicine, University of Castilla-La Mancha, were used in this study"

Annotated activities:
1. activity of Rgs7 [electron microscopy, immunodetection assay: PMID 27965545]
   occurs in: postsynaptic membrane (part of glutamatergic synapse (part of cerebellum)) [PMID 27965545]

Gene products: Rgs7